Pathway figure: The Hippo pathway in mammals
Paper: Expression of Hippo Pathway in Colorectal Cancer. Kun Liang, et al. Saudi J Gastroenterol. 2014 May-Jun;20(3):188-194. PMC4067916, Figure 1
Possible Homo sapiens genes, matched automatically to the figure's text: FRMD6, MST1, SAV1, LATS1, LATS2, GLI2, AREG

Caption: Model of the Hippo pathway in mammals
